Reaction: NADH + CO2 + H(+) + 3-fluorocatechol = 3-Fluorocyclohexadiene-cis,cis-1,2-diol-1-carboxylate + NAD(+)
Mass and charge balanced.

The same reaction in each source database:
- KEGG: 3-Fluorocyclohexadiene-cis,cis-1,2-diol-1-carboxylate + NAD+ <=> 3-Fluorocatechol + NADH + CO2 + H+
- ModelSEED: NAD + 3-Fluorocyclohexadiene-cis,cis-1,2-diol-1-carboxylate = NADH + CO2 + 3-Fluorocatechol

Names: 3-fluorocyclohexadiene-cis,cis-1,2-diol-1-carboxylate:NAD+oxidoreductase (decarboxylating); 3-fluorocyclohexadiene-cis,cis-1,2-diol-1-; R08111; carboxylate:NAD+oxidoreductase (decarboxylating); 1,6-dihydroxycyclohexa-2,4-diene-1-carboxylate dehydrogenase
EC numbers: 1.3.1.25 (1,6-dihydroxycyclohexa-2,4-diene-1-carboxylate dehydrogenase)
Source identifiers: KEGG R08111, ModelSEED rxn07899
MetaNetX MNXR111690
